Category: Neurologic Signs
Organism: Homo sapiens
Source: DisGeNet, disease

Members (5):
1. ALDH5A1, ATP7A, CNDP1, GDNF, PITX3